MNXR204075: reaction in the MetaNetX namespace

Reaction: 8,14-Dihydroxyefavirenz (MNXM1560299) [side 1] = 8,14-Dihydroxyefavirenz (MNXM1560299) [side 2]
Mass and charge balanced. Transport between compartments.
Compounds:
- 8,14-Dihydroxyefavirenz (MNXM1560299; vmhM:814dioh_efv), C14H9ClF3NO4, charge 0, SMILES OC1=CC(Cl)=CC2=C1N=C(O)O[C@]2(C#CC1(O)CC1)C(F)(F)F

The same reaction in each source database:
- VMH 814DIOH_EFVte: 8,14-Dihydroxyefavirenz [cytosol] => 8,14-Dihydroxyefavirenz [extracellular]
- VMH 814DIOH_EFVtepp: 8,14-Dihydroxyefavirenz [cytosol] => 8,14-Dihydroxyefavirenz [periplasm]
- VMH 814DIOH_EFVtex: 8,14-Dihydroxyefavirenz [extracellular] => 8,14-Dihydroxyefavirenz [periplasm]
